# aldehyde:acceptor oxidoreductase
KEGG reaction R00544

[Equation]
Aldehyde + Acceptor + H2O <=> Carboxylate + Reduced acceptor

[Compounds]
* H2O (C00001, H2O)
* Acceptor (C00028)
* Reduced acceptor (C00030)
* Carboxylate (C00060, CO2R)
* Aldehyde (C00071, CHOR)

[Substrate-product pairs]
* Carboxylate / Aldehyde (RC00071)

[Enzymes]
* carboxylate reductase (EC 1.2.99.6)
* Transferred to (EC 1.2.99.7)

[Cross-references]
* RHEA: 56859
